Pathway figure: EGF and GLP-2 signaling to attenuate mucosal atrophy in a mouse TPN model
Paper: Interdependency of EGF and GLP-2 Signaling in Attenuating Mucosal Atrophy in a Mouse Model of Parenteral Nutrition. Yongjia Feng, et al. Cell Mol Gastroenterol Hepatol. 2017 May;3(3):447-468. PMC5403977, F12
Possible Homo sapiens genes, matched automatically to the figure's text: EGF, CCND1, GLP2R, IGF1

Caption: Summary of the interdependency of EGF and GLP-2 signaling to attenuate mucosal atrophy in a mouse TPN model. Exogenous EGF and GLP-2 treatment attenuate TPN-associated mucosal atrophy. Based on the results from reciprocal receptor inhibition studies and analyses of IEC responses in IEC-EgfrKO and IEC-pi3kr1KO mice, the requirements of EGFR- and PI3K/pAKT-dependent pathways in IECs for the beneficial actions of these 2 growth factors are summarized. Top panel: TPN alone. TPN alone reduces components of endogenous EGF and GLP-2 signaling in the intestinal mucosa. Importantly, TPN leads to a reduction in functional EGFR signaling in IECs, decreased cytoplasmic PI3k/pAKT signaling, and decreased p-β-catenin (S552), c-Myc, and cyclin D1 levels leading to mucosal atrophy. Middle panel: TPN plus exogenous EGF. Exogenous EGF treatment restores GLP-2 plasma levels, mucosal GLP2R expression, and EGFR protein levels in IECs. Exogenous EGF also may enhance the production of ErbB ligands from other lamina propria cells that activate other ErbB receptors on IECs (not shown). The beneficial actions of exogenous EGF are dependent on functional EGFR and PI3K/pAKT signaling in IECs. EGFR/PI3K/pAKT signaling is required for maintenance of nuclear p-B-catenin (S552), c-Myc, and cyclin D1 levels needed to improve IEC responses and attenuate mucosal atrophy. Bottom panel: TPN plus exogenous GLP-2. Exogenous GLP-2 treatment robustly increases GLP-2 plasma levels and restores mucosal EGF expression. Exogenous GLP-2 also may increase expression of other ErbB ligands in GLP2R-expressing lamina propria cells that activate other ErbB receptors on IECs (not shown). The beneficial actions of exogenous GLP-2 are dependent on functional EGFR signaling in IECs, but GLP-2 still can attenuate mucosal atrophy in the absence of PI3K/pAKT signaling in IECs. Importantly, functional EGFR signaling but not PI3k/pAKT signaling in IECs is required for maintenance of nuclear p-B-catenin (S552), c-Myc, and cyclin D1 levels needed to improve IEC responses and attenuate mucosal atrophy. As noted, complex cross-talk between GLP2R and EGFR/ErbB signaling with other signaling pathways such as IGF-1/IGF-1R likely contributes to these beneficial IEC responses. In IECs, IGF-1R signaling also may contribute to activation of Wnt/β-catenin signaling independently of the PI3K/pAKT pathway (see section for more details).
